2,3-trans-flavanols biosynthesis (MetaCyc pathway)

3 reactions in ModelSEED biochemistry, ordered through shared intermediates.

1. NADPH + H+ + Resivit => H2O + NADP + Cianidanol
  (2R,3S)-catechin:NADP+ 4-oxidoreductase, rxn04387; EC 1.17.1.3; dG'0 -13.2 +/- 0.4 kcal/mol (eQuilibrator)
2. NADPH + H+ + Leucodelphinidin => H2O + NADP + (+)-Gallocatechin
  (2R,3S)-catechin:NADP+ 4-oxidoreductase, rxn04388; EC 1.17.1.3; dG'0 -13.2 +/- 0.4 kcal/mol (eQuilibrator)
3. NADPH + H+ + cis-3,4-Leucopelargonidin => H2O + NADP + Afzelechin
  (2R,3S)-catechin:NADP+ 4-oxidoreductase, rxn04466; EC 1.17.1.3; dG'0 -13.2 +/- 0.4 kcal/mol (eQuilibrator)

Classes: Metabolic Clusters; Flavonoid Biosynthesis; Phenylpropanoid Derivative Biosynthesis; Secondary Metabolite Biosynthesis